iEcE24377_1341: Glycerophospholipid Metabolism (part 1 of 2)
Organism: Escherichia coli O139:H28 str. E24377A
246 reactions and 24 genes.

1. Acyl-(acyl carrier protein):phosphate acyltransferase (C12:0) (ACPPAT120)
   Dodecanoyl-ACP (n-C12:0ACP) + H+ + Phosphate => Acyl carrier protein + Dodecanoly-phosphate (n-C12:0)  (cytosol)
   Genes: acpP and plsX

2. Acyl-phosphate:glycerol-3-phosphate acyltransferase (C12:0) (APG3PAT120)
   Dodecanoly-phosphate (n-C12:0) + Glycerol 3-phosphate => 1-dodecanoyl-sn-glycerol 3-phosphate + H+ + Phosphate  (cytosol)
   Genes: EcE24377A_3522

3. 1-tetradecanoyl-sn-glycerol 3-phosphate O-acyltransferase (n-C12:0) (AGPAT120), EC 2.3.1.51
   1-dodecanoyl-sn-glycerol 3-phosphate + Dodecanoyl-ACP (n-C12:0ACP) => Acyl carrier protein + 1,2-didodecanoyl-sn-glycerol 3-phosphate  (cytosol)
   Genes: plsC

4. CDP-diacylglycerol synthetase (n-C12:0) (DASYN120), EC 2.7.7.41
   CTP + H+ + 1,2-didodecanoyl-sn-glycerol 3-phosphate => CDP-1,2-didodecanoylglycerol + Diphosphate  (cytosol)
   Genes: cdsA1

5. CDP-Diacylglycerol pyrophostatase (n-C12:0) (CDAPPA120), EC 3.6.1.26
   CDP-1,2-didodecanoylglycerol + H2O => CMP + 2 H+ + 1,2-didodecanoyl-sn-glycerol 3-phosphate  (cytosol)
   Genes: cdh

6. Phosphatidate phosphatase (n-C12:0) (PAPA120)
   H2O + 1,2-didodecanoyl-sn-glycerol 3-phosphate => 1,2-Diacyl-sn-glycerol (didodecanoyl, n-C12:0) + Phosphate  (cytosol)
   Genes: pgpB

7. Diacylglycerol kinase (n-C12:0) (DAGK120)
   1,2-Diacyl-sn-glycerol (didodecanoyl, n-C12:0) + ATP => ADP + H+ + 1,2-didodecanoyl-sn-glycerol 3-phosphate  (cytosol)
   Genes: dgkA

8. Phosphatidylglycerol synthase (n-C12:0) (PGSA120), EC 2.7.8.5
   CDP-1,2-didodecanoylglycerol + Glycerol 3-phosphate => CMP + H+ + Phosphatidylglycerophosphate (didodecanoyl, n-C12:0)  (cytosol)
   Genes: pgsA

9. Phosphatidylglycerol phosphate phosphatase (n-C14:0) (PGPP120), EC 3.1.3.27
   H2O + Phosphatidylglycerophosphate (didodecanoyl, n-C12:0) => Phosphatidylglycerol (didodecanoyl, n-C12:0) + Phosphate  (cytosol)
   Genes: pgpB or pgpA

10. Lysophospholipase L2 (acyltransferase, 2-acyl-glycerophosphoglycerol, n-C12:0) (LPLIPAL2ATG120)
   2-Acyl-sn-glycero-3-phosphoglycerol (n-C12:0) + Phosphatidylglycerol (didodecanoyl, n-C12:0) => Acyl phosphatidylglycerol (n-C12:0) + Glycerophosphoglycerol  (cytosol)
   Genes: pldB

11. Glycerophosphodiester phosphodiesterase (Glycerophosphoglycerol) (GPDDA4), EC 3.1.4.46
   Glycerophosphoglycerol + H2O => Glycerol 3-phosphate + Glycerol + H+  (cytosol)
   Genes: EcE24377A_3926

12. Acyl-phosphate:glycerol-3-phosphate acyltransferase (C14:0) (APG3PAT140)
   Glycerol 3-phosphate + Tetradecanoyl-phosphate (n-C14:0) => 1-tetradecanoyl-sn-glycerol 3-phosphate + H+ + Phosphate  (cytosol)
   Genes: EcE24377A_3522

13. 1-tetradecanoyl-sn-glycerol 3-phosphate O-acyltransferase (n-C14:0) (AGPAT140), EC 2.3.1.51
   1-tetradecanoyl-sn-glycerol 3-phosphate + Myristoyl-ACP (n-C14:0ACP) => Acyl carrier protein + 1,2-ditetradecanoyl-sn-glycerol 3-phosphate  (cytosol)
   Genes: plsC

14. CDP-diacylglycerol synthetase (n-C14:0) (DASYN140), EC 2.7.7.41
   CTP + H+ + 1,2-ditetradecanoyl-sn-glycerol 3-phosphate => CDP-1,2-ditetradecanoylglycerol + Diphosphate  (cytosol)
   Genes: cdsA1

15. CDP-Diacylglycerol pyrophostatase (n-C14:0) (CDAPPA140), EC 3.6.1.26
   CDP-1,2-ditetradecanoylglycerol + H2O => CMP + 2 H+ + 1,2-ditetradecanoyl-sn-glycerol 3-phosphate  (cytosol)
   Genes: cdh

16. Phosphatidate phosphatase (n-C14:0) (PAPA140)
   H2O + 1,2-ditetradecanoyl-sn-glycerol 3-phosphate => 1,2-Diacyl-sn-glycerol (ditetradecanoyl, n-C14:0) + Phosphate  (cytosol)
   Genes: pgpB

17. Diacylglycerol kinase (n-C14:0) (DAGK140)
   1,2-Diacyl-sn-glycerol (ditetradecanoyl, n-C14:0) + ATP => ADP + H+ + 1,2-ditetradecanoyl-sn-glycerol 3-phosphate  (cytosol)
   Genes: dgkA

18. Phosphatidylglycerol synthase (n-C14:0) (PGSA140)
   CDP-1,2-ditetradecanoylglycerol + Glycerol 3-phosphate => CMP + H+ + Phosphatidylglycerophosphate (ditetradecanoyl, n-C14:0)  (cytosol)
   Genes: pgsA

19. Phosphatidylglycerol phosphate phosphatase (n-C14:0) (PGPP140)
   H2O + Phosphatidylglycerophosphate (ditetradecanoyl, n-C14:0) => Phosphatidylglycerol (ditetradecanoyl, n-C14:0) + Phosphate  (cytosol)
   Genes: pgpB or pgpA

20. Lysophospholipase L2 (acyltransferase, 2-acyl-glycerophosphoglycerol, n-C14:0) (LPLIPAL2ATG140)
   2-Acyl-sn-glycero-3-phosphoglycerol (n-C14:0) + Phosphatidylglycerol (ditetradecanoyl, n-C14:0) => Acyl phosphatidylglycerol (n-C14:0) + Glycerophosphoglycerol  (cytosol)
   Genes: pldB

21. Lysophospholipase L2 (acyltransferase, 2-acyl-glycerophosphoethanolamine, n-C14:0) (LPLIPAL2ATE140)
   2-Acyl-sn-glycero-3-phosphoethanolamine (n-C14:0) + Phosphatidylglycerol (ditetradecanoyl, n-C14:0) => Acyl phosphatidylglycerol (n-C14:0) + Sn-Glycero-3-phosphoethanolamine  (cytosol)
   Genes: pldB

22. Glycerophosphodiester phosphodiesterase (Glycerophosphoethanolamine) (GPDDA2), EC 3.1.4.46, 3.1.4.2
   Sn-Glycero-3-phosphoethanolamine + H2O => Ethanolamine + Glycerol 3-phosphate + H+  (cytosol)
   Genes: EcE24377A_3926

23. Acyl-phosphate:glycerol-3-phosphate acyltransferase (C14:1) (APG3PAT141)
   Glycerol 3-phosphate + Tetradecanoyl-phosphate (n-C14:1) => 1-tetradec-7-enoyl-sn-glycerol 3-phosphate + H+ + Phosphate  (cytosol)
   Genes: EcE24377A_3522

24. 1-tetradec-7-enoyl-sn-glycerol 3-phosphate O-acyltransferase (n-C14:1) (AGPAT141), EC 2.3.1.51
   1-tetradec-7-enoyl-sn-glycerol 3-phosphate + Cis-tetradec-7-enoyl-[acyl-carrier protein] (n-C14:1) => Acyl carrier protein + 1,2-ditetradec-7-enoyl-sn-glycerol 3-phosphate  (cytosol)
   Genes: plsC

25. CDP-diacylglycerol synthetase (n-C14:1) (DASYN141), EC 2.7.7.41
   CTP + H+ + 1,2-ditetradec-7-enoyl-sn-glycerol 3-phosphate => CDP-1,2-ditetradec-7-enoylglycerol + Diphosphate  (cytosol)
   Genes: cdsA1

26. CDP-Diacylglycerol pyrophostatase (n-C14:1) (CDAPPA141), EC 3.6.1.26
   CDP-1,2-ditetradec-7-enoylglycerol + H2O => CMP + 2 H+ + 1,2-ditetradec-7-enoyl-sn-glycerol 3-phosphate  (cytosol)
   Genes: cdh

27. Phosphatidate phosphatase (n-C14:1) (PAPA141)
   H2O + 1,2-ditetradec-7-enoyl-sn-glycerol 3-phosphate => 1,2-Diacyl-sn-glycerol (ditetradec-7-enoyl, n-C14:1) + Phosphate  (cytosol)
   Genes: pgpB

28. Diacylglycerol kinase (n-C14:1) (DAGK141)
   1,2-Diacyl-sn-glycerol (ditetradec-7-enoyl, n-C14:1) + ATP => ADP + H+ + 1,2-ditetradec-7-enoyl-sn-glycerol 3-phosphate  (cytosol)
   Genes: dgkA

29. Phosphatidylglycerol synthase (n-C14:1) (PGSA141)
   CDP-1,2-ditetradec-7-enoylglycerol + Glycerol 3-phosphate => CMP + H+ + Phosphatidylglycerophosphate (ditetradec-7-enoyl, n-C14:1)  (cytosol)
   Genes: pgsA

30. Phosphatidylglycerol phosphate phosphatase (n-C14:1) (PGPP141)
   H2O + Phosphatidylglycerophosphate (ditetradec-7-enoyl, n-C14:1) => Phosphatidylglycerol (ditetradec-7-enoyl, n-C14:1) + Phosphate  (cytosol)
   Genes: pgpB or pgpA

31. Lysophospholipase L2 (acyltransferase, 2-acyl-glycerophosphoglycerol, n-C14:1) (LPLIPAL2ATG141)
   2-Acyl-sn-glycero-3-phosphoglycerol (n-C14:1) + Phosphatidylglycerol (ditetradec-7-enoyl, n-C14:1) => Acyl phosphatidylglycerol (n-C14:1) + Glycerophosphoglycerol  (cytosol)
   Genes: pldB

32. Lysophospholipase L2 (acyltransferase, 2-acyl-glycerophosphoethanolamine, n-C14:1) (LPLIPAL2ATE141)
   2-Acyl-sn-glycero-3-phosphoethanolamine (n-C14:1) + Phosphatidylglycerol (ditetradec-7-enoyl, n-C14:1) => Acyl phosphatidylglycerol (n-C14:1) + Sn-Glycero-3-phosphoethanolamine  (cytosol)
   Genes: pldB

33. Phosphatidylserine syntase (n-C14:1) (PSSA141)
   CDP-1,2-ditetradec-7-enoylglycerol + L-Serine => CMP + H+ + Phosphatidylserine (ditetradec-7-enoyl, n-C14:1)  (cytosol)
   Genes: pssA

34. Phosphatidylserine decarboxylase (n-C14:1) (PSD141)
   H+ + Phosphatidylserine (ditetradec-7-enoyl, n-C14:1) => CO2 + Phosphatidylethanolamine (ditetradec-7-enoyl, n-C14:1)  (cytosol)
   Genes: psd

35. Acyl-phosphate:glycerol-3-phosphate acyltransferase (C16:0) (APG3PAT160)
   Glycerol 3-phosphate + Hexadecanoyl-phosphate (n-C16:0) => 1-hexadecanoyl-sn-glycerol 3-phosphate + H+ + Phosphate  (cytosol)
   Genes: EcE24377A_3522

36. 1-hexadecanoyl-sn-glycerol 3-phosphate O-acyltransferase (n-C16:0) (AGPAT160), EC 2.3.1.51
   1-hexadecanoyl-sn-glycerol 3-phosphate + Palmitoyl-ACP (n-C16:0ACP) => Acyl carrier protein + 1,2-dihexadecanoyl-sn-glycerol 3-phosphate  (cytosol)
   Genes: plsC

37. CDP-diacylglycerol synthetase (n-C16:0) (DASYN160), EC 2.7.7.41
   CTP + H+ + 1,2-dihexadecanoyl-sn-glycerol 3-phosphate => CDP-1,2-dihexadecanoylglycerol + Diphosphate  (cytosol)
   Genes: cdsA1

38. CDP-Diacylglycerol pyrophostatase (n-C16:0) (CDAPPA160), EC 3.6.1.26
   CDP-1,2-dihexadecanoylglycerol + H2O => CMP + 2 H+ + 1,2-dihexadecanoyl-sn-glycerol 3-phosphate  (cytosol)
   Genes: cdh

39. Phosphatidate phosphatase (n-C16:0) (PAPA160), EC 3.1.3.4
   H2O + 1,2-dihexadecanoyl-sn-glycerol 3-phosphate => 1,2-Diacyl-sn-glycerol (dihexadecanoyl, n-C16:0) + Phosphate  (cytosol)
   Genes: pgpB

40. Diacylglycerol kinase (n-C16:0) (DAGK160), EC 2.7.1.107
   1,2-Diacyl-sn-glycerol (dihexadecanoyl, n-C16:0) + ATP => ADP + H+ + 1,2-dihexadecanoyl-sn-glycerol 3-phosphate  (cytosol)
   Genes: dgkA

41. Phosphatidylglycerol synthase (n-C16:0) (PGSA160), EC 2.7.8.5
   CDP-1,2-dihexadecanoylglycerol + Glycerol 3-phosphate => CMP + H+ + Phosphatidylglycerophosphate (dihexadecanoyl, n-C16:0)  (cytosol)
   Genes: pgsA

42. Phosphatidylglycerol phosphate phosphatase (n-C16:0) (PGPP160), EC 3.1.3.27
   H2O + Phosphatidylglycerophosphate (dihexadecanoyl, n-C16:0) => Phosphatidylglycerol (dihexadecanoyl, n-C16:0) + Phosphate  (cytosol)
   Genes: pgpA or pgpB

43. Lysophospholipase L2 (acyltransferase, 2-acyl-glycerophosphoglycerol, n-C16:0) (LPLIPAL2ATG160)
   2-Acyl-sn-glycero-3-phosphoglycerol (n-C16:0) + Phosphatidylglycerol (dihexadecanoyl, n-C16:0) => Acyl phosphatidylglycerol (n-C16:0) + Glycerophosphoglycerol  (cytosol)
   Genes: pldB

44. Lysophospholipase L2 (acyltransferase, 2-acyl-glycerophosphoethanolamine, n-C16:0) (LPLIPAL2ATE160)
   2-Acyl-sn-glycero-3-phosphoethanolamine (n-C16:0) + Phosphatidylglycerol (dihexadecanoyl, n-C16:0) => Acyl phosphatidylglycerol (n-C16:0) + Sn-Glycero-3-phosphoethanolamine  (cytosol)
   Genes: pldB

45. Phosphatidylserine syntase (n-C16:0) (PSSA160), EC 2.7.8.8
   CDP-1,2-dihexadecanoylglycerol + L-Serine => CMP + H+ + Phosphatidylserine (dihexadecanoyl, n-C16:0)  (cytosol)
   Genes: pssA

46. Phosphatidylserine decarboxylase (n-C16:0) (PSD160), EC 4.1.1.65
   H+ + Phosphatidylserine (dihexadecanoyl, n-C16:0) => CO2 + Phosphatidylethanolamine (dihexadecanoyl, n-C16:0)  (cytosol)
   Genes: psd

47. Acyl-phosphate:glycerol-3-phosphate acyltransferase (C16:1) (APG3PAT161)
   Glycerol 3-phosphate + Hexadecanoyl-phosphate (n-C16:1) => 1-hexadec-9-enoyl-sn-glycerol 3-phosphate + H+ + Phosphate  (cytosol)
   Genes: EcE24377A_3522

48. 1-hexadec-7-enoyl-sn-glycerol 3-phosphate O-acyltransferase (n-C16:1) (AGPAT161), EC 2.3.1.51
   1-hexadec-9-enoyl-sn-glycerol 3-phosphate + Cis-hexadec-9-enoyl-[acyl-carrier protein] (n-C16:1) => Acyl carrier protein + 1,2-dihexadec-9-enoyl-sn-glycerol 3-phosphate  (cytosol)
   Genes: plsC

49. CDP-diacylglycerol synthetase (n-C16:1) (DASYN161), EC 2.7.7.41
   CTP + H+ + 1,2-dihexadec-9-enoyl-sn-glycerol 3-phosphate => CDP-1,2-dihexadec-9-enoylglycerol + Diphosphate  (cytosol)
   Genes: cdsA1

50. CDP-Diacylglycerol pyrophostatase (n-C16:1) (CDAPPA161), EC 3.6.1.26
   CDP-1,2-dihexadec-9-enoylglycerol + H2O => CMP + 2 H+ + 1,2-dihexadec-9-enoyl-sn-glycerol 3-phosphate  (cytosol)
   Genes: cdh

51. Phosphatidate phosphatase (n-C16:1) (PAPA161)
   H2O + 1,2-dihexadec-9-enoyl-sn-glycerol 3-phosphate => 1,2-Diacyl-sn-glycerol (dihexadec-9-enoyl, n-C16:1) + Phosphate  (cytosol)
   Genes: pgpB

52. Diacylglycerol kinase (n-C16:1) (DAGK161)
   1,2-Diacyl-sn-glycerol (dihexadec-9-enoyl, n-C16:1) + ATP => ADP + H+ + 1,2-dihexadec-9-enoyl-sn-glycerol 3-phosphate  (cytosol)
   Genes: dgkA

53. Phosphatidylglycerol synthase (n-C16:1) (PGSA161), EC 2.7.8.5
   CDP-1,2-dihexadec-9-enoylglycerol + Glycerol 3-phosphate => CMP + H+ + Phosphatidylglycerophosphate (dihexadec-9-enoyl, n-C16:1)  (cytosol)
   Genes: pgsA

54. Phosphatidylglycerol phosphate phosphatase (n-C16:1) (PGPP161), EC 3.1.3.27
   H2O + Phosphatidylglycerophosphate (dihexadec-9-enoyl, n-C16:1) => Phosphatidylglycerol (dihexadec-9-enoyl, n-C16:1) + Phosphate  (cytosol)
   Genes: pgpB or pgpA

55. Cyclopropane fatty acid synthase (Phosphatidylglycerol, n-C16:0) (CFAS160G), EC 2.1.1.79
   2 S-Adenosyl-L-methionine + Phosphatidylglycerol (dihexadec-9-enoyl, n-C16:1) => 2 S-Adenosyl-L-homocysteine + Cyclopropane phosphatidylglycerol (dihexadec-9,10-cyclo-anoyl, n-C16:0 cyclo) + 2 H+  (cytosol)
   Genes: cfa

56. Lysophospholipase L2 (acyltransferase, 2-acyl-glycerophosphoglycerol, n-C16:1) (LPLIPAL2ATG161)
   2-Acyl-sn-glycero-3-phosphoglycerol (n-C16:1) + Phosphatidylglycerol (dihexadec-9-enoyl, n-C16:1) => Acyl phosphatidylglycerol (n-C16:1) + Glycerophosphoglycerol  (cytosol)
   Genes: pldB

57. Lysophospholipase L2 (acyltransferase, 2-acyl-glycerophosphoethanolamine, n-C16:1) (LPLIPAL2ATE161)
   2-Acyl-sn-glycero-3-phosphoethanolamine (n-C16:1) + Phosphatidylglycerol (dihexadec-9-enoyl, n-C16:1) => Acyl phosphatidylglycerol (n-C16:1) + Sn-Glycero-3-phosphoethanolamine  (cytosol)
   Genes: pldB

58. Phosphatidylserine syntase (n-C16:1) (PSSA161), EC 2.7.8.8
   CDP-1,2-dihexadec-9-enoylglycerol + L-Serine => CMP + H+ + Phosphatidylserine (dihexadec-9-enoyl, n-C16:1)  (cytosol)
   Genes: pssA

59. Phosphatidylserine decarboxylase (n-C16:1) (PSD161), EC 4.1.1.65
   H+ + Phosphatidylserine (dihexadec-9-enoyl, n-C16:1) => CO2 + Phosphatidylethanolamine (dihexadec-9enoyl, n-C16:1)  (cytosol)
   Genes: psd

60. Cyclopropane fatty acid synthase (Phosphatidylethanolamine, n-C16:0) (CFAS160E), EC 2.1.1.79
   2 S-Adenosyl-L-methionine + Phosphatidylethanolamine (dihexadec-9enoyl, n-C16:1) => 2 S-Adenosyl-L-homocysteine + Cyclopropane phosphatidylethanolamine (dihexadec-9,10-cyclo-anoyl, n-C16:0 cyclo) + 2 H+  (cytosol)
   Genes: cfa

61. Acyl-phosphate:glycerol-3-phosphate acyltransferase (C18:0) (APG3PAT180)
   Glycerol 3-phosphate + Octadecanoyl-phosphate (n-C18:0) => 1-octadecanoyl-sn-glycerol 3-phosphate + H+ + Phosphate  (cytosol)
   Genes: EcE24377A_3522

62. 1-octadecanoyl-sn-glycerol 3-phosphate O-acyltransferase (n-C18:0) (AGPAT180), EC 2.3.1.51
   1-octadecanoyl-sn-glycerol 3-phosphate + Octadecanoyl-ACP (n-C18:0ACP) => Acyl carrier protein + 1,2-dioctadecanoyl-sn-glycerol 3-phosphate  (cytosol)
   Genes: plsC

63. CDP-diacylglycerol synthetase (n-C18:0) (DASYN180), EC 2.7.7.41
   CTP + H+ + 1,2-dioctadecanoyl-sn-glycerol 3-phosphate => CDP-1,2-dioctadecanoylglycerol + Diphosphate  (cytosol)
   Genes: cdsA1

64. CDP-Diacylglycerol pyrophostatase (n-C18:0) (CDAPPA180), EC 3.6.1.26
   CDP-1,2-dioctadecanoylglycerol + H2O => CMP + 2 H+ + 1,2-dioctadecanoyl-sn-glycerol 3-phosphate  (cytosol)
   Genes: cdh

65. Phosphatidate phosphatase (n-C18:0) (PAPA180)
   H2O + 1,2-dioctadecanoyl-sn-glycerol 3-phosphate => 1,2-Diacyl-sn-glycerol (dioctadecanoyl, n-C18:0) + Phosphate  (cytosol)
   Genes: pgpB

66. Diacylglycerol kinase (n-C18:0) (DAGK180)
   1,2-Diacyl-sn-glycerol (dioctadecanoyl, n-C18:0) + ATP => ADP + H+ + 1,2-dioctadecanoyl-sn-glycerol 3-phosphate  (cytosol)
   Genes: dgkA

67. Phosphatidylglycerol synthase (n-C18:0) (PGSA180), EC 2.7.8.5
   CDP-1,2-dioctadecanoylglycerol + Glycerol 3-phosphate => CMP + H+ + Phosphatidylglycerophosphate (dioctadecanoyl, n-C18:0)  (cytosol)
   Genes: pgsA

68. Phosphatidylglycerol phosphate phosphatase (n-C18:0) (PGPP180), EC 3.1.3.27
   H2O + Phosphatidylglycerophosphate (dioctadecanoyl, n-C18:0) => Phosphatidylglycerol (dioctadecanoyl, n-C18:0) + Phosphate  (cytosol)
   Genes: pgpA or pgpB

69. Lysophospholipase L2 (acyltransferase, 2-acyl-glycerophosphoglycerol, n-C18:0) (LPLIPAL2ATG180)
   2-Acyl-sn-glycero-3-phosphoglycerol (n-C18:0) + Phosphatidylglycerol (dioctadecanoyl, n-C18:0) => Acyl phosphatidylglycerol (n-C18:0) + Glycerophosphoglycerol  (cytosol)
   Genes: pldB

70. Lysophospholipase L2 (acyltransferase, 2-acyl-glycerophosphoethanolamine, n-C18:0) (LPLIPAL2ATE180)
   2-Acyl-sn-glycero-3-phosphoethanolamine (n-C18:0) + Phosphatidylglycerol (dioctadecanoyl, n-C18:0) => Acyl phosphatidylglycerol (n-C18:0) + Sn-Glycero-3-phosphoethanolamine  (cytosol)
   Genes: pldB

71. Phosphatidylserine syntase (n-C18:0) (PSSA180), EC 2.7.8.8
   CDP-1,2-dioctadecanoylglycerol + L-Serine => CMP + H+ + Phosphatidylserine (dioctadecanoyl, n-C18:0)  (cytosol)
   Genes: pssA

72. Phosphatidylserine decarboxylase (n-C18:0) (PSD180), EC 4.1.1.65
   H+ + Phosphatidylserine (dioctadecanoyl, n-C18:0) => CO2 + Phosphatidylethanolamine (dioctadecanoyl, n-C18:0)  (cytosol)
   Genes: psd

73. Acyl-phosphate:glycerol-3-phosphate acyltransferase (C18:1) (APG3PAT181)
   Glycerol 3-phosphate + Octadecanoyl-phosphate (n-C18:1) => 1-octadec-11-enoyl-sn-glycerol 3-phosphate + H+ + Phosphate  (cytosol)
   Genes: EcE24377A_3522

74. 1-octadec-7-enoyl-sn-glycerol 3-phosphate O-acyltransferase (n-C18:1) (AGPAT181), EC 2.3.1.51
   1-octadec-11-enoyl-sn-glycerol 3-phosphate + Cis-octadec-11-enoyl-[acyl-carrier protein] (n-C18:1) => Acyl carrier protein + 1,2-dioctadec-11-enoyl-sn-glycerol 3-phosphate  (cytosol)
   Genes: plsC

75. CDP-diacylglycerol synthetase (n-C18:1) (DASYN181), EC 2.7.7.41
   CTP + H+ + 1,2-dioctadec-11-enoyl-sn-glycerol 3-phosphate => CDP-1,2-dioctadec-11-enoylglycerol + Diphosphate  (cytosol)
   Genes: cdsA1

76. CDP-Diacylglycerol pyrophostatase (n-C18:1) (CDAPPA181), EC 3.6.1.26
   CDP-1,2-dioctadec-11-enoylglycerol + H2O => CMP + 2 H+ + 1,2-dioctadec-11-enoyl-sn-glycerol 3-phosphate  (cytosol)
   Genes: cdh

77. Phosphatidate phosphatase (n-C18:1) (PAPA181)
   H2O + 1,2-dioctadec-11-enoyl-sn-glycerol 3-phosphate => 1,2-Diacyl-sn-glycerol (dioctadec-11-enoyl, n-C18:1) + Phosphate  (cytosol)
   Genes: pgpB

78. Diacylglycerol kinase (n-C18:1) (DAGK181)
   1,2-Diacyl-sn-glycerol (dioctadec-11-enoyl, n-C18:1) + ATP => ADP + H+ + 1,2-dioctadec-11-enoyl-sn-glycerol 3-phosphate  (cytosol)
   Genes: dgkA

79. Phosphatidylglycerol synthase (n-C18:1) (PGSA181), EC 2.7.8.5
   CDP-1,2-dioctadec-11-enoylglycerol + Glycerol 3-phosphate => CMP + H+ + Phosphatidylglycerophosphate (dioctadec-11-enoyl, n-C18:1)  (cytosol)
   Genes: pgsA

80. Phosphatidylglycerol phosphate phosphatase (n-C18:1) (PGPP181), EC 3.1.3.27
   H2O + Phosphatidylglycerophosphate (dioctadec-11-enoyl, n-C18:1) => Phosphatidylglycerol (dioctadec-11-enoyl, n-C18:1) + Phosphate  (cytosol)
   Genes: pgpB or pgpA

81. Cyclopropane fatty acid synthase (Phosphatidylglycerol, n-C18:0) (CFAS180G), EC 2.1.1.79
   2 S-Adenosyl-L-methionine + Phosphatidylglycerol (dioctadec-11-enoyl, n-C18:1) => 2 S-Adenosyl-L-homocysteine + Cyclopropane phosphatidylglycerol (dioctadec-11,12-cyclo-anoyl, n-C18:0 cyclo) + 2 H+  (cytosol)
   Genes: cfa

82. Lysophospholipase L2 (acyltransferase, 2-acyl-glycerophosphoglycerol, n-C18:1) (LPLIPAL2ATG181)
   2-Acyl-sn-glycero-3-phosphoglycerol (n-C18:1) + Phosphatidylglycerol (dioctadec-11-enoyl, n-C18:1) => Acyl phosphatidylglycerol (n-C18:1) + Glycerophosphoglycerol  (cytosol)
   Genes: pldB

83. Lysophospholipase L2 (acyltransferase, 2-acyl-glycerophosphoethanolamine, n-C18:1) (LPLIPAL2ATE181)
   2-Acyl-sn-glycero-3-phosphoethanolamine (n-C18:1) + Phosphatidylglycerol (dioctadec-11-enoyl, n-C18:1) => Acyl phosphatidylglycerol (n-C18:1) + Sn-Glycero-3-phosphoethanolamine  (cytosol)
   Genes: pldB

84. Phosphatidylserine syntase (n-C18:1) (PSSA181), EC 2.7.8.8
   CDP-1,2-dioctadec-11-enoylglycerol + L-Serine => CMP + H+ + Phosphatidylserine (dioctadec-11-enoyl, n-C18:1)  (cytosol)
   Genes: pssA

85. Phosphatidylserine decarboxylase (n-C18:1) (PSD181), EC 4.1.1.65
   H+ + Phosphatidylserine (dioctadec-11-enoyl, n-C18:1) => CO2 + Phosphatidylethanolamine (dioctadec-11-enoyl, n-C18:1)  (cytosol)
   Genes: psd

86. Cyclopropane fatty acid synthase (Phosphatidylethanolamine, n-C18:0) (CFAS180E), EC 2.1.1.79
   2 S-Adenosyl-L-methionine + Phosphatidylethanolamine (dioctadec-11-enoyl, n-C18:1) => 2 S-Adenosyl-L-homocysteine + Cyclopropane phosphatidylethanolamine (dioctadec-11,12-cyclo-anoyl, n-C18:0 cyclo) + 2 H+  (cytosol)
   Genes: cfa

87. Glycerol-3-phosphate acyltransferase (C12:0) (G3PAT120), EC 2.3.1.15
   Dodecanoyl-ACP (n-C12:0ACP) + Glycerol 3-phosphate => 1-dodecanoyl-sn-glycerol 3-phosphate + Acyl carrier protein  (cytosol)
   Genes: acpP and plsB

88. Glycerol-3-phosphate acyltransferase (C14:0) (G3PAT140), EC 2.3.1.15
   Glycerol 3-phosphate + Myristoyl-ACP (n-C14:0ACP) => 1-tetradecanoyl-sn-glycerol 3-phosphate + Acyl carrier protein  (cytosol)
   Genes: acpP and plsB

89. Glycerol-3-phosphate acyltransferase (C14:1) (G3PAT141), EC 2.3.1.15
   Glycerol 3-phosphate + Cis-tetradec-7-enoyl-[acyl-carrier protein] (n-C14:1) => 1-tetradec-7-enoyl-sn-glycerol 3-phosphate + Acyl carrier protein  (cytosol)
   Genes: acpP and plsB

90. Glycerol-3-phosphate acyltransferase (C16:0) (G3PAT160), EC 2.3.1.15
   Glycerol 3-phosphate + Palmitoyl-ACP (n-C16:0ACP) => 1-hexadecanoyl-sn-glycerol 3-phosphate + Acyl carrier protein  (cytosol)
   Genes: acpP and plsB

91. Glycerol-3-phosphate acyltransferase (C16:1) (G3PAT161), EC 2.3.1.15
   Glycerol 3-phosphate + Cis-hexadec-9-enoyl-[acyl-carrier protein] (n-C16:1) => 1-hexadec-9-enoyl-sn-glycerol 3-phosphate + Acyl carrier protein  (cytosol)
   Genes: acpP and plsB

92. Glycerol-3-phosphate acyltransferase (C18:0) (G3PAT180), EC 2.3.1.15
   Glycerol 3-phosphate + Octadecanoyl-ACP (n-C18:0ACP) => 1-octadecanoyl-sn-glycerol 3-phosphate + Acyl carrier protein  (cytosol)
   Genes: acpP and plsB

93. Glycerol-3-phosphate acyltransferase (C18:1) (G3PAT181), EC 2.3.1.15
   Glycerol 3-phosphate + Cis-octadec-11-enoyl-[acyl-carrier protein] (n-C18:1) => 1-octadec-11-enoyl-sn-glycerol 3-phosphate + Acyl carrier protein  (cytosol)
   Genes: acpP and plsB

94. Phosphatidylserine syntase (n-C14:0) (PSSA140)
   CDP-1,2-ditetradecanoylglycerol + L-Serine => CMP + H+ + Phosphatidylserine (ditetradecanoyl, n-C14:0)  (cytosol)
   Genes: pssA

95. Phosphatidylserine decarboxylase (n-C14:0) (PSD140)
   H+ + Phosphatidylserine (ditetradecanoyl, n-C14:0) => CO2 + Phosphatidylethanolamine (ditetradecanoyl, n-C14:0)  (cytosol)
   Genes: psd

96. Lysophospholipase L2 (acyltransferase, 2-acyl-glycerophosphoethanolamine, n-C12:0) (LPLIPAL2ATE120)
   2-Acyl-sn-glycero-3-phosphoethanolamine (n-C12:0) + Phosphatidylglycerol (didodecanoyl, n-C12:0) => Acyl phosphatidylglycerol (n-C12:0) + Sn-Glycero-3-phosphoethanolamine  (cytosol)
   Genes: pldB

97. Phosphatidylserine syntase (n-C12:0) (PSSA120), EC 2.7.8.8
   CDP-1,2-didodecanoylglycerol + L-Serine => CMP + H+ + Phosphatidylserine (didodecanoyl, n-C12:0)  (cytosol)
   Genes: pssA

98. Phosphatidylserine decarboxylase (n-C12:0) (PSD120), EC 4.1.1.65
   H+ + Phosphatidylserine (didodecanoyl, n-C12:0) => CO2 + Phosphatidylethanolamine (didodecanoyl, n-C12:0)  (cytosol)
   Genes: psd

99. Acylphosphatase (C12:0) (APH120)
   Dodecanoly-phosphate (n-C12:0) + H2O => Dodecanoate (n-C12:0) + 2 H+ + Phosphate  (cytosol)
   Genes: yccX

100. 2-acyl-glycerophospho-ethanolamine acyltransferase (n-C12:0) (2AGPEAT120)
   2-Acyl-sn-glycero-3-phosphoethanolamine (n-C12:0) + ATP + Dodecanoate (n-C12:0) => AMP + Phosphatidylethanolamine (didodecanoyl, n-C12:0) + Diphosphate  (cytosol)
   Genes: aas

101. 2-acyl-glycerophospho-glycerol acyltransferase (n-C12:0) (2AGPGAT120)
   2-Acyl-sn-glycero-3-phosphoglycerol (n-C12:0) + ATP + Dodecanoate (n-C12:0) => AMP + Phosphatidylglycerol (didodecanoyl, n-C12:0) + Diphosphate  (cytosol)
   Genes: aas

102. Acyl-(acyl carrier protein):phosphate acyltransferase (C14:0) (ACPPAT140)
   H+ + Myristoyl-ACP (n-C14:0ACP) + Phosphate => Acyl carrier protein + Tetradecanoyl-phosphate (n-C14:0)  (cytosol)
   Genes: acpP and plsX

103. Acylphosphatase (C14:0) (APH140)
   H2O + Tetradecanoyl-phosphate (n-C14:0) => 2 H+ + Phosphate + Tetradecanoate (n-C14:0)  (cytosol)
   Genes: yccX

104. 2-acyl-glycerophospho-ethanolamine acyltransferase (n-C14:0) (2AGPEAT140)
   2-Acyl-sn-glycero-3-phosphoethanolamine (n-C14:0) + ATP + Tetradecanoate (n-C14:0) => AMP + Phosphatidylethanolamine (ditetradecanoyl, n-C14:0) + Diphosphate  (cytosol)
   Genes: aas

105. 2-acyl-glycerophospho-glycerol acyltransferase (n-C14:0) (2AGPGAT140)
   2-Acyl-sn-glycero-3-phosphoglycerol (n-C14:0) + ATP + Tetradecanoate (n-C14:0) => AMP + Phosphatidylglycerol (ditetradecanoyl, n-C14:0) + Diphosphate  (cytosol)
   Genes: aas

106. Acyl-(acyl carrier protein):phosphate acyltransferase (C14:1) (ACPPAT141)
   H+ + Phosphate + Cis-tetradec-7-enoyl-[acyl-carrier protein] (n-C14:1) => Acyl carrier protein + Tetradecanoyl-phosphate (n-C14:1)  (cytosol)
   Genes: acpP and plsX

107. Acylphosphatase (C14:1) (APH141)
   H2O + Tetradecanoyl-phosphate (n-C14:1) => 2 H+ + Phosphate + Tetradecenoate (n-C14:1)  (cytosol)
   Genes: yccX

108. 2-acyl-glycerophospho-ethanolamine acyltransferase (n-C14:1) (2AGPEAT141)
   2-Acyl-sn-glycero-3-phosphoethanolamine (n-C14:1) + ATP + Tetradecenoate (n-C14:1) => AMP + Phosphatidylethanolamine (ditetradec-7-enoyl, n-C14:1) + Diphosphate  (cytosol)
   Genes: aas

109. 2-acyl-glycerophospho-glycerol acyltransferase (n-C14:1) (2AGPGAT141)
   2-Acyl-sn-glycero-3-phosphoglycerol (n-C14:1) + ATP + Tetradecenoate (n-C14:1) => AMP + Phosphatidylglycerol (ditetradec-7-enoyl, n-C14:1) + Diphosphate  (cytosol)
   Genes: aas

110. Acyl-(acyl carrier protein):phosphate acyltransferase (C16:0) (ACPPAT160)
   H+ + Palmitoyl-ACP (n-C16:0ACP) + Phosphate => Acyl carrier protein + Hexadecanoyl-phosphate (n-C16:0)  (cytosol)
   Genes: acpP and plsX

111. Acylphosphatase (C16:0) (APH160)
   H2O + Hexadecanoyl-phosphate (n-C16:0) => 2 H+ + Hexadecanoate (n-C16:0) + Phosphate  (cytosol)
   Genes: yccX

112. 2-acyl-glycerophospho-ethanolamine acyltransferase (n-C16:0) (2AGPEAT160), EC 2.3.1.40
   2-Acyl-sn-glycero-3-phosphoethanolamine (n-C16:0) + ATP + Hexadecanoate (n-C16:0) => AMP + Phosphatidylethanolamine (dihexadecanoyl, n-C16:0) + Diphosphate  (cytosol)
   Genes: aas

113. 2-acyl-glycerophospho-glycerol acyltransferase (n-C16:0) (2AGPGAT160)
   2-Acyl-sn-glycero-3-phosphoglycerol (n-C16:0) + ATP + Hexadecanoate (n-C16:0) => AMP + Phosphatidylglycerol (dihexadecanoyl, n-C16:0) + Diphosphate  (cytosol)
   Genes: aas

114. Acyl-(acyl carrier protein):phosphate acyltransferase (C16:1) (ACPPAT161)
   H+ + Cis-hexadec-9-enoyl-[acyl-carrier protein] (n-C16:1) + Phosphate => Acyl carrier protein + Hexadecanoyl-phosphate (n-C16:1)  (cytosol)
   Genes: acpP and plsX

115. Acylphosphatase (C16:1) (APH161)
   H2O + Hexadecanoyl-phosphate (n-C16:1) => 2 H+ + Hexadecenoate (n-C16:1) + Phosphate  (cytosol)
   Genes: yccX

116. 2-acyl-glycerophospho-ethanolamine acyltransferase (n-C16:1) (2AGPEAT161)
   2-Acyl-sn-glycero-3-phosphoethanolamine (n-C16:1) + ATP + Hexadecenoate (n-C16:1) => AMP + Phosphatidylethanolamine (dihexadec-9enoyl, n-C16:1) + Diphosphate  (cytosol)
   Genes: aas

117. 2-acyl-glycerophospho-glycerol acyltransferase (n-C16:1) (2AGPGAT161)
   2-Acyl-sn-glycero-3-phosphoglycerol (n-C16:1) + ATP + Hexadecenoate (n-C16:1) => AMP + Phosphatidylglycerol (dihexadec-9-enoyl, n-C16:1) + Diphosphate  (cytosol)
   Genes: aas

118. Acyl-(acyl carrier protein):phosphate acyltransferase (C18:0) (ACPPAT180)
   H+ + Octadecanoyl-ACP (n-C18:0ACP) + Phosphate => Acyl carrier protein + Octadecanoyl-phosphate (n-C18:0)  (cytosol)
   Genes: acpP and plsX

119. Acylphosphatase (C18:0) (APH180)
   H2O + Octadecanoyl-phosphate (n-C18:0) => 2 H+ + Octadecanoate (n-C18:0) + Phosphate  (cytosol)
   Genes: yccX

120. 2-acyl-glycerophospho-ethanolamine acyltransferase (n-C18:0) (2AGPEAT180), EC 2.3.1.40
   2-Acyl-sn-glycero-3-phosphoethanolamine (n-C18:0) + ATP + Octadecanoate (n-C18:0) => AMP + Phosphatidylethanolamine (dioctadecanoyl, n-C18:0) + Diphosphate  (cytosol)
   Genes: aas

121. 2-acyl-glycerophospho-glycerol acyltransferase (n-C18:0) (2AGPGAT180)
   2-Acyl-sn-glycero-3-phosphoglycerol (n-C18:0) + ATP + Octadecanoate (n-C18:0) => AMP + Phosphatidylglycerol (dioctadecanoyl, n-C18:0) + Diphosphate  (cytosol)
   Genes: aas

122. Acyl-(acyl carrier protein):phosphate acyltransferase (C18:1) (ACPPAT181)
   H+ + Cis-octadec-11-enoyl-[acyl-carrier protein] (n-C18:1) + Phosphate => Acyl carrier protein + Octadecanoyl-phosphate (n-C18:1)  (cytosol)
   Genes: acpP and plsX

123. Acylphosphatase (C18:1) (APH181)
   H2O + Octadecanoyl-phosphate (n-C18:1) => 2 H+ + Octadecenoate (n-C18:1) + Phosphate  (cytosol)
   Genes: yccX

124. 2-acyl-glycerophospho-ethanolamine acyltransferase (n-C18:1) (2AGPEAT181)
   2-Acyl-sn-glycero-3-phosphoethanolamine (n-C18:1) + ATP + Octadecenoate (n-C18:1) => AMP + Phosphatidylethanolamine (dioctadec-11-enoyl, n-C18:1) + Diphosphate  (cytosol)
   Genes: aas